MNXR156183: EX escul

Reaction: esculin [side 1] = esculin [side 2]
Mass and charge balanced. Transport between compartments.
Compounds:
- esculin (MNXM1363624; chebi:4853), C15H16O9, charge 0, SMILES O=C1C=CC2=CC(O[C@@H]3O[C@H](CO)[C@@H](O)[C@H](O)[C@H]3O)=C(O)C=C2O1

The same reaction in each source database:
- BiGG ESCULt: Esculin [cytosol] = Esculin [extracellular]
- BiGG EX_escul_e (EX escul): Esculin [model boundary] = Esculin [extracellular]
